Organism: Homo sapiens
Source: CORUM
Cell line: human brain, HEK293T cells
Purification: coimmunoprecipitation; gst pull down; western blot; flag tag
Reference: PMID 12590135

Subunits (2):
- HDAC9 (histone deacetylase 9): Histone deacetylase 9
- ZBTB16 (zinc finger and BTB domain containing 16): Zinc finger and BTB domain-containing protein 16

Complex: HDAC9-ZBTB16 complex
The HDAC9 gene encodes multiple protein isoforms, some of which display distinct cellular localization patterns. For example, full-length HDAC9 is localized in the nucleus, but the isoform lacking the region encoded by exon 7 is in the cytoplasm. HDAC9 interacts and co-localizes with a number of transcriptional repressors like PLZF/ZBTB16 (PMID: 12590135).
Synonyms: HDAC9-PLZF complex
Functions: histone deacetylase activity; regulation of gene expression; histone deacetylase binding
